FN1
Organism: Homo sapiens
Source: ICELLNET, subfamily

Members (12):
1. FN1, ITGA2B, ITGA3, ITGA4, ITGA5, ITGA8, ITGA9, ITGAV, ITGB1, ITGB3, ITGB6, ITGB7